Category: Carboxylases
Organism: Homo sapiens
Source: scConnect, family

Members (6):
1. ACACA, ACACB, GGCX, PC, PCCA, PCCB